Compound: Nalidixic acid
KEGG compound C05079

Properties
  Formula: C12H12N2O3
  Exact mass: 232.0848
  Mol weight: 232.23

Classification
  Compounds with biological roles > Antibiotics > Quinolones > 4-Quinolones

Comment
  Same as: D00183

Cross-references
  CAS: 389-08-2
  PubChem: 7525
  PDB-CCD: NIX[PDBj]
  NIKKAJI: J2.039G
